IMP biosynthesis via salvage pathway in Methanobrevibacter ruminantium (strain ATCC 35063 / DSM 1093 / JCM 13430 / OCM 146 / M1) (Methanobacterium ruminantium)

Class: Purine metabolism

Sub-pathway: IMP from hypoxanthine
Step 1 of 1: Hypoxanthine/guanine phosphoribosyltransferase, gene hpt (mru_0165), UniProt D3DYU7, EC 2.4.2.8
  IMP + diphosphate = hypoxanthine + 5-phospho-alpha-D-ribose 1-diphosphate [RHEA:17973]
  GMP + diphosphate = guanine + 5-phospho-alpha-D-ribose 1-diphosphate [RHEA:25424]
  Location: Cytoplasm
  Evidence for the pathway: by sequence model
